COL1A1: innate immunity interactions
Curated in InnateDB. Organism: Homo sapiens.

- COL1A1 interacts with ELAVL1 (physical association; COL1A1 rna). anti bait coimmunoprecipitation, epithelial cell, cervical cancer cell line, PMID 19322201
- COL1A1 interacts with ZBTB7B (physical association; COL1A1 dna). electrophoretic mobility supershift assay, stellate cell, hepatic stellate cell line, PMID 19558215
- COL1A1 interacts with ZBTB7B (transcriptional regulation; COL1A1 dna). nucleic acid uv cross-linking assay, stellate cell, hepatic stellate cell line, PMID 19558215
- DDR1 interacts with COL1A1 (physical association). solid phase assay, T cell, peripheral blood, PMID 21815193
- SMAD2 interacts with COL1A1 (transcriptional regulation; COL1A1 dna). nucleic acid uv cross-linking assay, stellate cell, hepatic stellate cell line, PMID 19558215
- SMAD3 interacts with COL1A1 (transcriptional regulation; COL1A1 dna). nucleic acid uv cross-linking assay, stellate cell, hepatic stellate cell line, PMID 19558215
- SMAD4 interacts with COL1A1 (physical association; COL1A1 dna). electrophoretic mobility supershift assay, stellate cell, hepatic stellate cell line, PMID 19558215
- SMAD4 interacts with COL1A1 (transcriptional regulation; COL1A1 dna). chromatin immunoprecipitation assay, stellate cell, hepatic stellate cell line, PMID 19558215; nucleic acid uv cross-linking assay, stellate cell, hepatic stellate cell line, PMID 19558215
- SP1 interacts with COL1A1 (physical association; COL1A1 dna). DNase I footprinting, PMID 3480516; unspecified method, PMID 8175678; electrophoretic mobility supershift assay, stellate cell, hepatic stellate cell line, PMID 19558215
- SP1 interacts with COL1A1 (transcriptional regulation; COL1A1 dna). chromatin immunoprecipitation assay, stellate cell, hepatic stellate cell line, PMID 19558215; nucleic acid uv cross-linking assay, stellate cell, hepatic stellate cell line, PMID 19558215